# PLK2
Organism: Homo sapiens
Identifier: Q9NYY3
Protein name: Serine/threonine-protein kinase PLK2

Regulation collected from pathway and interaction resources:
1. PLK2 (Serine/threonine-protein kinase PLK2) acts on PLK2 [HINT, iPTMnet; PMID 25511705, 25846005]
2. DYRK1A (Dual specificity tyrosine-phosphorylation-regulated kinase 1A) activates PLK2 [SIGNOR; PMID 37387444]
3. TP53 (Cellular tumor antigen p53) inhibits PLK2 [SPIKE; PMID 18431400]
4. VPS18 (Vacuolar protein sorting-associated protein 18 homolog) inhibits PLK2 [SIGNOR; PMID 16203730]
5. Signalling regulators without a cited paper, each activates PLK2: ESRRG [Wang]
6. CTNNB1 (Catenin beta-1) induces transcription of PLK2 [TFactS; PMID 15592430]
7. ESRRG (Estrogen-related receptor gamma) induces transcription of PLK2 [ExTRI, NTNU.Curated; PMID 17706602]
8. GATA1 (Erythroid transcription factor) induces transcription of PLK2 [ExTRI, NTNU.Curated; PMID 22138223]
9. TP53 (Cellular tumor antigen p53) regulates transcription of PLK2 [DoRothEA-reviews, PAZAR, ReMap, RegNetwork, TRED, DoRothEA confidence A; PMID 18431400]
10. hsa-miR-126 targets the mRNA of PLK2 [miR2Disease, miRTarBase; PMID 18832181, 24969300]
11. hsa-miR-27a targets the mRNA of PLK2 [ncRDeathDB; PMID 25239093]
12. hsa-miR-27a* targets the mRNA of PLK2 [ncRDeathDB; PMID 25239093]
13. hsa-miR-27b targets the mRNA of PLK2 [miRTarBase; PMID 26910911]
14. Phosphorylation at Ser358 by DYRK1A [SIGNOR; PMID 37387444]

Intercellular roles and location: intracellular, receptor